# 3-oxo-5-alpha-steroid 4-dehydrogenase 2
KEGG ortholog K12344
Symbol: SRD5A2
EC: 1.3.1.22

Reactions catalysed
  5alpha-Pregnane-3,20-dione + NADP+ <=> Progesterone + NADPH + H+ (R02208)
  Dihydrotestosterone + NADP+ <=> Testosterone + NADPH + H+ (R02497)
  11-Deoxycorticosterone + NADPH + H+ <=> 5alpha-Dihydrodeoxycorticosterone + NADP+ (R08954)
  5alpha-Androstane-3,17-dione + NADP+ <=> Androstenedione + NADPH + H+ (R10242)

Pathways
  Steroid hormone biosynthesis (map00140)
  Metabolic pathways (map01100)
  Prostate cancer (map05215)

Modules
  C19-Steroid hormone biosynthesis, pregnenolone => testosterone => dihydrotestosterone (M00976)

Diseases
  46,XY disorder of sex development due to testosterone secretion defect (H00608)

Functional classification
  Enzymes > 1. Oxidoreductases > 1.3  Acting on the CH-CH group of donors > 1.3.1  With NAD+ or NADP+ as acceptor > 1.3.1.22  3-oxo-5alpha-steroid 4-dehydrogenase (NADP+)

Genes in model organisms
  Homo sapiens (human): SRD5A2
  Mus musculus (house mouse): Srd5a2
  Rattus norvegicus (rat): Srd5a2
  Danio rerio (zebrafish): srd5a2b, srd5a2a

Cross-references
  GO: 0047751

References
  Andersson S et al. Deletion of steroid 5 alpha-reductase 2 gene in male pseudohermaphroditism. Nature 354:159-61 (1991) PMID:1944596
  Caglayan AO et al. Idiopathic hirsutism: local and peripheral expression of aromatase (CYP19A) and 5alpha-reductase genes (SRD5A1 and SRD5A2). Fertil Steril 96:479-82 (2011) doi:10.1016/j.fertnstert.2011.05.040
